N-fatty acyl-L-leucine

SwissLipids class SLM:000782232.
Parent class: N-(fatty acyl)-L-alpha-amino acid
Formula: C7H11NO3R
SMILES: C(*)(=O)N[C@H](C([O-])=O)CC(C)C
ChEBI: CHEBI:149740
Lipid structures in the class: 2